Organism: Homo sapiens

Complexes listed under this subunit:
- [this subunit] x7, RBM7 x7 [PDB, hu.MAP, hu.MAP2; PDB:5lxr, PDB:5lxy]

Subunit: ZCCHC8